MNXR176790: RXN-4121.c

Reaction: O2 (MNXM735438) + a 2,3,4-saturated fatty acid (MNXM89698) = 2R-HYDROPEROXY-FATTY-ACIDS (MNXM740401)
Not balanced or not checked.
Compounds:
- O2 (MNXM735438; chebi:15379), O2, charge 0, SMILES O=O
- a 2,3,4-saturated fatty acid (MNXM89698; chebi:71627), C4H6O2*, charge -1, SMILES [*]CCCC(=O)[O-]
- 2R-HYDROPEROXY-FATTY-ACIDS (MNXM740401; seedM:cpd21989), C2H2O4*, charge -1, SMILES [*][C@@H](OO)C(=O)[O-]
EC numbers: 1.13.11.-

The same reaction in each source database:
- ModelSEED rxn23889 (RXN-4121.c): O2 + CPD66-39 = 2R-HYDROPEROXY-FATTY-ACIDS
